maleylacetate (Homo sapiens): relations recorded in HumanCyc
Pathway Commons derived these pairs by rule from the database's reactions. Any PMIDs belong to those reactions, and may not test the pair.

maleylacetate is produced from 3-hydroxy-cis,cis-muconate(2-); 4-carboxylatomethylenebut-2-en-4-olide; cis-4-carboxymethylenebut-2-en-4-olide.